Curated chemical-gene interactions, Comparative Toxicogenomics Database
Organism: Homo sapiens

The compound results in increased activity of protein:
- NR1I3 (PMID 28927721)

Interactions in context:
- the compound inhibits the reaction [Metribolone results in increased activity of AR protein] (PMID 18324785)
- Dihydrotestosterone inhibits the reaction [the compound results in increased activity of AR protein] (PMID 15064155)
- the compound binds to and results in increased activity of NR1I2 protein (PMID 21115097)

Compound: bifenox (MeSH C050421)
